EC 1.3.3.4: protoporphyrinogen oxidase (BRENDA) (part 11 of 11)

Protein in Synechocystis sp.: hemJ (P72793) (gene hemY or slr1790) [Kato 2010]
Natural substrates and products in Synechocystis sp.: protoporphyrinogen IX + 3 O2 -> protoporphyrin IX + 3 H2O2 [Kato 2010]
Variants in Synechocystis sp.: construction of the slr1790 gene-disruption mutants, functional genetic complementation with the Arabidopsis thaliana hemY gene, overview [Kato 2010]
pH optimum in Synechocystis sp.: 8 (assay at) [Kato 2010]
Temperature optimum in Synechocystis sp.: 22 °C (assay at room temperature) [Kato 2010]
Cloning in Synechocystis sp.: gene hemY or slr1790, DNA and amino acid sequence determination and analysis [Kato 2010]
Names used in Synechocystis sp.: protoporphyrinogen IX oxidase [Kato 2010]; protox [Kato 2010]; Rs-slr1790 protein [Kato 2010]

Protein in Chlamydia trachomatis: propagated in HeLa cells, gene hemG [Engstroem 2013]
Natural substrates and products in Chlamydia trachomatis: protoporphyrinogen IX + 3 O2 -> protoporphyrin IX + 3 H2O2 [Engstroem 2013]
Function in Chlamydia trachomatis: malfunction (mutation G58S in hemG suppresses the reduced infectivity caused by treatment with IS-INP0341, an iron-saturated salicylidene acylhydrazide SAH INP0341, which specifically affects Chlamydia trachomatis infectivity with reduced generation of infectious elementary body progeny) [Engstroem 2013]; metabolism (the enzyme catalyzes the aromatization of protoporphyrinogen IX to protoporphyrin IX, a central step in heme biosynthesis) [Engstroem 2013]; physiological function (protoporphyrinogen oxidase (HemG) and heme metabolism are important for Chlamydia trachomatis infectivity) [Engstroem 2013]
Variants in Chlamydia trachomatis: G58S (naturally occuring mutation, suppresses the reduced infectivity caused by treatment with IS-INP0341, an iron-saturated salicylidene acylhydrazide SAH INP0341) [Engstroem 2013]
Cloning in Chlamydia trachomatis: gene hemG, DNA and amino acid sequence determination and analysis [Engstroem 2013]
Names used in Chlamydia trachomatis: HemG [Engstroem 2013]; PPO [Engstroem 2013]

Protein in Solanum tuberosum: potato [Matringe 1989a, Matringe 1989b]
Natural substrates and products in Solanum tuberosum: protoporphyrinogen-IX + 3 O2 -> protoporphyrin-IX + 3 H2O2 (penultimate step of heme and chlorophyll biosynthesis) [Matringe 1989a, Matringe 1989b]
Substrates and products in Solanum tuberosum: protoporphyrinogen-IX + 3 O2 -> protoporphyrin-IX + 3 H2O2 [Matringe 1989a, Matringe 1989b]
Inhibitors (-) in Solanum tuberosum: acifluorfen-methyl [Matringe 1989a, Matringe 1989b]; inhibited by peroxidizing herbizides [Matringe 1989a]; [5-(t-butyl)-3-(2,4-dichloro-5-isopropoxyphenyl)-1,3,4-oxadiazol-2-one] (peroxidizing herbizides) [Matringe 1989a]
Localisation in Solanum tuberosum: mitochondrion [Matringe 1989a, Matringe 1989b]

Protein in Bradyrhizobium japonicum: studied in [Ramseier 1989]
Natural substrates and products in Bradyrhizobium japonicum: protoporphyrinogen-IX + 3 O2 -> protoporphyrin-IX + 3 H2O2 (penultimate step of heme and chlorophyll biosynthesis) [Ramseier 1989]
Substrates and products in Bradyrhizobium japonicum: protoporphyrinogen-IX + 3 O2 -> protoporphyrin-IX + 3 H2O2 [Ramseier 1989]
Specific activity in Bradyrhizobium japonicum: 0.000005 µmol/min/mg (enzyme-deficient mutant) [Ramseier 1989]; 0.00003 µmol/min/mg (wild-type) [Ramseier 1989]
Localisation in Bradyrhizobium japonicum: etioplast [Ramseier 1989]
Cloning in Bradyrhizobium japonicum: one mutant lacks protoporphyrinogen oxidase activity [Ramseier 1989]

Protein in Aquifex aeolicus: studied in [Shepherd 2005]
Substrates and products in Aquifex aeolicus: protoporphyrinogen-IX + 3 O2 -> protoporphyrin-IX + 3 H2O2 [Shepherd 2005]
KM in Aquifex aeolicus: 0.001 mM for protoporphyrinogen-IX [Shepherd 2005]
Cloning in Aquifex aeolicus: overexpression in Escherichia coli JM109 cells [Shepherd 2005]
Purification in Aquifex aeolicus: by gel filtration [Shepherd 2005]
Application in Aquifex aeolicus: analysis (advantages of the continuous spectrofluorimetric assay over the discontinuous assay is of importance for both the kinetic characterization of recombinant PPOs and the detection of low concentrations of this enzyme in biological samples) [Shepherd 2005]
Names used in Aquifex aeolicus: PPO [Shepherd 2005]

Protein in Madracis myriaster: studied in [Downs 2007]
Activators (+) in Madracis myriaster: Irgarol 1051 (increases cnidarian PPO) [Downs 2007]
Source tissue in Madracis myriaster: branch [Downs 2007]
Application in Madracis myriaster: metabolic homeostasis by antifouling herbicide Irgarol 1051, which includes cnidarian PPO, decreases in ferrochelatase and increases in PPO and heme oxygenase suggest adverse impacts on porphyrin synthesis, damage to porphyrins, and increased porphyrin degradation [Downs 2007]
Names used in Madracis myriaster: PPO [Downs 2007]; protoporphyrinogen oxidase IX [Downs 2007]

Protein in Saccharum officinarum: cv. LCP 85-384 [Daugrois 2005]
Inhibitors (-) in Saccharum officinarum: azafenidin (applied to either leaves or steamed field soil is phytotoxic to plants) [Daugrois 2005]; flumioxazin (only minor necrosis of Pythium arrhenomanes-infested steamed field soil and field soil plants, reduces the root rot severity rating) [Daugrois 2005]; sulfentrazone (only minor necrosis of Pythium arrhenomanes-infested steamed field soil and field soil plants) [Daugrois 2005]
Source tissue in Saccharum officinarum: leaf [Daugrois 2005]
Application in Saccharum officinarum: no consistent beneficial effects on sugarcane from applications of different PPOase inhibitor herbicides, herbicide treatments result in plant injury [Daugrois 2005]

Protein in Cucumis sativus: studied in [Witkowski 1989]
Natural substrates and products in Cucumis sativus: protoporphyrinogen-IX + 3 O2 -> protoporphyrin-IX + 3 H2O2 (penultimate step of heme and chlorophyll biosynthesis) [Witkowski 1989]
Substrates and products in Cucumis sativus: protoporphyrinogen-IX + 3 O2 -> protoporphyrin-IX + 3 H2O2 [Witkowski 1989]
Inhibitors (-) in Cucumis sativus: acifluorfen-methyl [Witkowski 1989]
Localisation in Cucumis sativus: chloroplast [Witkowski 1989]

Protein in Globisporangium ultimum: studied in [Daugrois 2005]
Inhibitors (-) in Globisporangium ultimum: azafenidin (completely inhibits the in vitro mycelial growth) [Daugrois 2005]; flumioxazin (62% inhibition of in vitro mycelial growth) [Daugrois 2005]; sulfentrazone (99% inhibition of in vitro mycelial growth, colonization of sugarcane is increased if applied to field soils) [Daugrois 2005]
Application in Globisporangium ultimum: no consistent effects from herbicide treatments on disease parameters [Daugrois 2005]

Protein in Pythium aphanidermatum: studied in [Daugrois 2005]
Inhibitors (-) in Pythium aphanidermatum: azafenidin (completely inhibits the in vitro mycelial growth) [Daugrois 2005]; flumioxazin (85% inhibition of in vitro mycelial growth) [Daugrois 2005]; sulfentrazone (90% inhibition of in vitro mycelial growth, colonization of sugarcane is increased if applied to fiel soils) [Daugrois 2005]
Application in Pythium aphanidermatum: no consistent effects from herbicide treatments on disease parameters [Daugrois 2005]

Protein in Pythium arrhenomanes: studied in [Daugrois 2005]
Inhibitors (-) in Pythium arrhenomanes: azafenidin (reduces Pythium arrhenomanes colonization of sugarcane, inhibits the in vitro mycelial growth) [Daugrois 2005]; flumioxazin (colonization of sugarcane is reduced by foliar application in field soil, inhibits the in vitro mycelial growth) [Daugrois 2005]; sulfentrazone (inhibits the in vitro mycelial growth, colonization of sugarcane is increased if applied to fiel soils) [Daugrois 2005]
Application in Pythium arrhenomanes: no consistent effects from herbicide treatments on disease parameters [Daugrois 2005]

Protein in Drosophila melanogaster: studied in [Shepherd 2009]
Substrates and products in Drosophila melanogaster: cytochrome c is found to enhance the catalytic rate of Drosophila melanogaster protoporphyrinogen oxidase under reduced oxygen conditions, and cytochrome c becomes reduced during protoporphyrinogen oxidase catalysis [Shepherd 2009]
Localisation in Drosophila melanogaster: mitochondrial intermembrane space [Shepherd 2009]
Names used in Drosophila melanogaster: PPO [Shepherd 2009]; protoporphyrinogen oxidase [Shepherd 2009]

Protein in Bacillus subtilis 168: cgoX (P32397) [Hansson 1997]
Natural substrates and products in Bacillus subtilis 168: protoporphyrinogen IX + 3 O2 -> protoporphyrin IX + 3 H2O2 [Qin 2010]; protoporphyrinogen IX + O2 -> protoporphyrin IX + H2O (20fold lower activity with protoporphyrinogen IX compared to coproporphyrinogen III) [Hansson 1997]
Substrates and products in Bacillus subtilis 168: bsPPO has a broader substrate specificity compared to other PPOs, substrate binding structure comparison of wild-type and mutant enzymes, overview [Qin 2010]

Protein in Cereibacter sphaeroides: studied in [Jones 1984]
Natural substrates and products in Cereibacter sphaeroides: protoporphyrinogen-IX + 3 O2 -> protoporphyrin-IX + 3 H2O2 (penultimate step of heme and chlorophyll biosynthesis) [Jones 1984]
Substrates and products in Cereibacter sphaeroides: protoporphyrinogen-IX + 3 O2 -> protoporphyrin-IX + 3 H2O2 [Jones 1984]

Protein in Danio rerio: Q1ET38 [Hanaoka 2007]
Source tissue in Danio rerio: mesoderm [Hanaoka 2007]
Names used in Danio rerio: PPO [Hanaoka 2007]

Protein in Chlamydia trachomatis 434/Bu: propagated in HeLa cells, gene hemG [Engstroem 2013]
Natural substrates and products in Chlamydia trachomatis 434/Bu: protoporphyrinogen IX + 3 O2 -> protoporphyrin IX + 3 H2O2 [Engstroem 2013]

References:
[Jones 1984] Jones, C.; Jordan, P.M.; Akhtar, M. Mechanism and stereochemistry of the porphobilinogen deaminase and protoporphyrinogen IX oxidase reactions: Stereospecific manipulation of hydrogen atoms at the for methylene bridges (1984), J. Chem. Soc. Perkin Trans. I, 1984, 2625-2633.
[Witkowski 1989] Witkowski, D.A.; Halling, B.P. Inhibition of plant protoporphyrinogen oxidase by the herbicide acifluoren-methyl (1989), Plant Physiol., 90, 1239-1242.
[Matringe 1989a] Matringe, M.; Camadro, J.M.; Labbe, P.; Scalla, R. Protoporphyrinogen oxidase inhibition by three peroxidizing herbicides: oxadiazon, LS 82-556 and M&B 39279 (1989), FEBS Lett., 245, 35-38.
[Matringe 1989b] Matringe, M.; Camadro, J.M.; Labbe, P.; Scalla, R. Protoporphyrinogen oxidase as a molecular target for diphenyl ether herbicides (1989), Biochem. J., 260, 231-235.
[Ramseier 1989] Ramseier, T.M.; Kaluza, B.; Studer, D.; Gloudmans, T.; Bisseling, T.; Jordan, P.M.; Jones, R.M.; Zuber, M.; Hennecke, H. Cloning of a DNA region from Bradyrhizobium japonicum encoding pleiotropic functions in heme metabolism and respiration (1989), Arch. Microbiol., 151, 203-212.
[Shepherd 2005] Shepherd, M.; Dailey, H.A. A continuous fluorimetric assay for protoporphyrinogen oxidase by monitoring porphyrin accumulation (2005), Anal. Biochem., 344, 115-121.
[Downs 2007] Downs, C.; Downs, A. Preliminary examination of short-term cellular toxicological responses of the coral Madracis mirabilis to acute Irgarol 1051 exposure (2007), Arch. Environ. Contam. Toxicol., 52, 47-57.
[Daugrois 2005] Daugrois, J.H.; Hoy, J.W.; Griffin, J.L. Protoporphyrinogen oxidase inhibitor herbicide effects on pythium root rot of sugarcane, Pythium species, and the soil microbial community (2005), Phytopathology, 95, 220-226.
[Hanaoka 2007] Hanaoka, R.; Dawid, I.B.; Kawahara, A. Cloning and expression of zebrafish genes encoding the heme synthesis enzymes uroporphyrinogen III synthase (UROS) and protoporphyrinogen oxidase (PPO) (2007), DNA Seq., 18, 54-60.
[Shepherd 2009] Shepherd, M.; Dailey, H.A. Peroxidase activity of cytochrome C facilitates the protoporphyrinogen oxidase reaction (2009), Cell. Mol. Biol., 55, 6-14.
[Qin 2010] Qin, X.; Sun, L.; Wen, X.; Yang, X.; Tan, Y.; Jin, H.; Cao, Q.; Zhou, W.; Xi, Z.; Shen, Y. Structural insight into unique properties of protoporphyrinogen oxidase from Bacillus subtilis (2010), J. Struct. Biol., 170, 76-82.
[Kato 2010] Kato, K.; Tanaka, R.; Sano, S.; Tanaka, A.; Hosaka, H. Identification of a gene essential for protoporphyrinogen IX oxidase activity in the cyanobacterium Synechocystis sp. PCC6803 (2010), Proc. Natl. Acad. Sci. USA, 107, 16649-16654.
[Engstroem 2013] Engstroem, P.; Nguyen, B.D.; Normark, J.; Nilsson, I.; Bastidas, R.J.; Gylfe, A.; Elofsson, M.; Fields, K.A.; Valdivia, R.H.; Wolf-Watz, H.; Bergstroem, S. Mutations in hemG mediate resistance to Salicylidene acylhydrazides: A novel link between protoporphyrinogen oxidase (HemG) and Chlamydia trachomatis infectivity (2013), J. Bacteriol., 195, 4221-4230.
[Hansson 1997] Hansson, M.; Gustafsson, M.C.; Kannangara, C.G.; Hederstedt, L. Isolated Bacillus subtilis HemY has coproporphyrinogen III to coproporphyrin III oxidase activity (1997), Biochim. Biophys. Acta, 1340, 97-104.